MNXR135027: thiol:oxygen oxidoreductase

Reaction: O2 (MNXM735438) + 4 R'C(R)SH (MNXM737764) = 2 R'C(R)S-S(R)CR' (MNXM736909) + 2 H2O (WATER)
Mass and charge balanced.
Compounds:
- O2 (MNXM735438; chebi:15379), O2, charge 0, SMILES O=O
- R'C(R)SH (MNXM737764; seedM:cpd11884), CH2S*2, charge 0, SMILES [*]C([*])([H])S[H]
- R'C(R)S-S(R)CR' (MNXM736909; chebi:17412), C2H2S2*4, charge 0, SMILES [*]C([*])SSC([*])[*]
- H2O (WATER; mnx:WATER), H2O, charge 0, SMILES [H]O[H]
EC numbers: 1.8.3.2 (thiol oxidase)

The same reaction in each source database:
- ModelSEED rxn05764 (thiol:oxygen oxidoreductase; R00057; Thiol:oxygen oxidoreductase): O2 + 4 R'C(R)SH = 2 H2O + 2 R'C(R)S-S(R)CR'
